# Tryptophanyl-tRNA synthetase (trpS, PA4439); also called Tryptophan--tRNA ligase, TrpRS

Organism: Pseudomonas aeruginosa PAO1
Location: Cytoplasm
General function: Involved in nucleotide binding
Specific function: ATP + L-tryptophan + tRNA(Trp) = AMP + diphosphate + L-tryptophyl-tRNA(Trp)

## Reactions
Adenosine triphosphate + tRNA(Trp) + L-Tryptophan <=> Adenosine monophosphate + Pyrophosphate + L-Tryptophanyl-tRNA(Trp)
L-Tryptophan + Adenosine triphosphate + Hydrogen ion + tRNA(Trp) => Adenosine monophosphate + Pyrophosphate + L-tryptophyl-tRNA(Trp)
L-tryptophan + a tRNAtrp + ATP + H+ => an L-tryptophanyl-[tRNAtrp] + AMP + diphosphate

## Metabolites
Adenosine monophosphate; Adenosine triphosphate; Hydrogen ion; L-Tryptophan; Pyrophosphate

## Gene Ontology
Component: cell part; cytoplasm; intracellular part
Function: adenyl nucleotide binding; adenyl ribonucleotide binding; aminoacyl-tRNA ligase activity; ATP binding; binding; catalytic activity; ligase activity; ligase activity, forming aminoacyl-tRNA and related compounds; ligase activity, forming carbon-oxygen bonds; nucleoside binding; nucleotide binding; purine nucleoside binding; tryptophan-tRNA ligase activity
Process: biosynthetic process; cellular macromolecule biosynthetic process; cellular macromolecule metabolic process; macromolecule biosynthetic process; macromolecule metabolic process; metabolic process; ncRNA metabolic process; RNA metabolic process; translation; tRNA aminoacylation; tRNA aminoacylation for protein translation; tRNA metabolic process; tryptophanyl-tRNA aminoacylation